Pathway figure: Wu-Mei-Wan Ameliorates Murine Ulcerative Colitis by Regulating Macrophage Polarization
Paper: Wu-Mei-Wan Ameliorates Murine Ulcerative Colitis by Regulating Macrophage Polarization. Shuguang Yan, et al. Front Pharmacol. 2022;13:859167. PMC8978603, F10
Automatic matches of the figure's words to Homo sapiens gene names (unchecked): NFKB1, NR0B1, MPZ, PMP22, ARG1, TINAGL1, TGFB1, TGFB2, TGFB3, STAT6

Caption: The potential role of WMW in DSS-induced colitis in mice. WMW treatment can Inhibits macrophage activation, Meanwhile regulate colonic macrophages M1/M2 polarization, that is,Inhibits M1 polarization and reduces the pro-inflammatory cytokines IL-1β, IL-6, TNF-α activation and secretion, enhance M2 activity. polarization and increase the anti-inflammatory cytokines IL-10, ARG-1, TGF-β1 activation and secretion. WMW gradually inhibits the activation of the P38MAPK and NF-κB signaling pathways and further activates the STAT6 signaling pathway.
